Receptor: GFRA1
Organism: Homo sapiens
Protein name: GDNF family receptor alpha-1

Ligands in cell-cell communication lists:
- GDNF (Glial cell line-derived neurotrophic factor): listed by Baccin 2019 (via LIANA), CellTalkDB, Cellinker (via LIANA), ConnectomeDB2025, HPMR (via LIANA), Kirouac 2010 (via LIANA), LRdb, NicheNet v1, NicheNet v2, OmniPath ligrecextra, Qiao 2014, Ramilowski 2015, connectomeDB2020, iTALK; secreted ligand; literature supported; stimulation; PMID 14514671, 8674117, 9482105, 9883723, 11544105, 20473317, 11106404, 9182803, 9407096, 10829012, 31535977
- NRTN (Neurturin): listed by Baccin 2019 (via LIANA), CellTalkDB, Cellinker (via LIANA), ConnectomeDB2025, EMBRACE (via LIANA), LRdb, NicheNet v1, NicheNet v2, OmniPath ligrecextra, Qiao 2014, Ramilowski 2015, connectomeDB2020, iTALK; secreted ligand; literature supported; stimulation; PMID 9182803, 9407096, 9883723, 10829012
- PSPN (Persephin): listed by Baccin 2019 (via LIANA), CellTalkDB, Cellinker (via LIANA), ConnectomeDB2025, EMBRACE (via LIANA), LIANA consensus, LRdb, NicheNet v1, NicheNet v2, OmniPath ligrecextra, Ramilowski 2015, connectomeDB2020, iTALK; secreted ligand; literature supported; predicted; PMID 20350599
- ARTN (Artemin): listed by Baccin 2019 (via LIANA), CellTalkDB, Cellinker (via LIANA), ConnectomeDB2025, EMBRACE (via LIANA), LRdb, NicheNet v1, NicheNet v2, OmniPath ligrecextra, Ramilowski 2015, connectomeDB2020, iTALK; secreted ligand; literature supported; predicted; PMID 9883723, 28937965, 11544105
- NCAM1 (Neural cell adhesion molecule 1): listed by CellTalkDB, Cellinker (via LIANA), EMBRACE (via LIANA), LIANA consensus, LRdb, NicheNet v1, NicheNet v2, OmniPath ligrecextra, Ramilowski 2015, connectomeDB2020, iTALK; plasma membrane ligand; literature supported; predicted; PMID 12837245
- RET (Proto-oncogene tyrosine-protein kinase receptor Ret): listed by Cellinker (via LIANA), NicheNet v1, NicheNet v2; predicted
- PIK3CB (Phosphatidylinositol 4,5-bisphosphate 3-kinase catalytic subunit beta isoform): listed by NicheNet v1; predicted
- Polyethylene glycol: listed by MetaLinksDB; metabolite binding; score 795
- Sulfate: listed by MetaLinksDB; metabolite binding; score 795
- glial cell derived neurotrophic factor (GDNF): listed by Kirouac 2010